Relations of Homo sapiens PRPS1 in Comparative Toxicogenomics Database, through Pathway Commons
Pathway Commons computed the links between genes from records about chemicals. Many just mean that two genes share a chemical or a treatment in the cited papers.

PRPS1 has its expression controlled by FGF2 [PMID 37664457]; NOG [PMID 27188386].
PRPS1 has its state changed by CYP2A6 [PMID 23825647]; OGA.
PRPS1 is affected by (Z)-3-butylidenephthalide [PMID 23770345]; 17beta-estradiol [PMID 19619570]; 2,3,7,8-tetrachlorodibenzodioxine [PMID 19619570, 22903824, 26232522]; 3-methylcholanthrene [PMID 20348232]; 4,4'-sulfonyldiphenol [PMID 34186270]; 5-fluorouracil [PMID 16584549]; Arsenic [PMID 21291286]; Arsenic Trioxide [PMID 20458559, 25419056]; Bisphenol B [PMID 34186270]; Copper [PMID 31162603]; Delta(9)-tetrahydrocannabinol [PMID 18454173, 30283037]; Nicotine [PMID 23825647]; afimoxifene [PMID 16849584]; aflatoxin B1 [PMID 22100608]; all-trans-retinoic acid [PMID 15498508, 21934132, 33167477]; aristolochic acid A [PMID 33212167]; benzo[a]pyrene [PMID 27901495]; bisphenol A [PMID 31121516, 33376534, 34186270, 37567409]; butan-1-ol [PMID 29432896]; butanal [PMID 26079696]; cadmium atom [PMID 35301059]; cadmium dichloride [PMID 25596134]; cannabidiol [PMID 30096889]; chelator [PMID 31162603]; chloroacetaldehyde [PMID 25596134].
PRPS1 is affected by cidofovir anhydrous [PMID 25596134]; cyclosporin A [PMID 20106945, 25596134]; dioxygen [PMID 25596134]; dorsomorphin [PMID 27188386]; doxorubicin [PMID 29803840]; enzyme inhibitor [PMID 23301498]; formaldehyde [PMID 23649840]; ivermectin [PMID 32959892]; ozone [PMID 35430440]; paracetamol [PMID 26690555]; phenylmercury acetate [PMID 26272509, 27188386]; piroxicam [PMID 21858171]; sodium arsenite [PMID 28595984, 34032870]; sunitinib [PMID 31533062]; tamibarotene [PMID 15498508]; thapsigargin [PMID 22378314]; tunicamycin [PMID 22378314]; urethane [PMID 28818685]; valproic acid [PMID 17292431, 23179753, 25979313].
PRPS1 is in a complex with AHR.